UDP glycosyltransferase 1 family polypeptide A7 (gene UGT1A7, UniProt Q5DSZ7, HMDBP09240, locus 2q37)

Organism: Homo sapiens
Type: enzyme
General function: Involved in transferase activity, transferring hexosyl groups
Domains: UDPGT (PF00201)

Associated metabolites
2-Methoxyestrone; Androsterone; Bilirubin; Estrone; Estradiol; Estriol; Testosterone; Uridine 5'-diphosphate; 2-Methoxyestradiol; Etiocholanolone; 3-Methoxy-4-hydroxyphenylglycol glucuronide; Valproic acid glucuronide; Uridine diphosphate glucuronic acid; Cotinine glucuronide; trans-3-Hydroxycotinine glucuronide; Nicotine glucuronide; all-trans-Retinoic acid; Isovalerylglucuronide; Lithocholate 3-O-glucuronide; Cholic acid glucuronide; Glycochenodeoxycholic acid 3-glucuronide; Deoxycholic acid 3-glucuronide; Androsterone glucuronide; Testosterone sulfate; Retinoyl b-glucuronide; Testosterone glucuronide; Bilirubin diglucuronide; 2-Methoxyestrone 3-glucuronide; Estrone glucuronide; Etiocholanolone glucuronide; Codeine; 5-alpha-Dihydrotestosterone glucuronide; 17-beta-Estradiol-3-glucuronide; 2-Methoxy-estradiol-17b 3-glucuronide; Estriol-16-Glucuronide; 1-Salicylate glucuronide; 4-Hydroxyandrostenedione glucuronide; 17-beta-Estradiol glucuronide; Pregnanediol 3-O-glucuronide; Indoxyl glucuronide; Cortolone-3-glucuronide; 3,17-Androstanediol glucuronide; 17-alpha-Estradiol-3-glucuronide; Phenethylamine glucuronide; Benzoyl glucuronide (Benzoic acid); Thyroxine glucuronide; Dehydroisoandrosterone 3-glucuronide; Tyramine glucuronide; Dopamine glucuronide; Cholesterol glucuronide; Palmitoyl glucuronide; Bilirubin glucuronide; Estriol-17-glucuronide; Ketoprofen glucuronide; Estriol-3-glucuronide; Epinephrine glucuronide; 6-Dehydrotestosterone glucuronide; 11-Oxo-androsterone glucuronide; 3-alpha-Androstanediol glucuronide; Retinyl beta-glucuronide; Dextrorphan O-glucuronide; 25-Hydroxyvitamin D2-25-glucuronide; Ibuprofen glucuronide; Vitamin D2 3-glucuronide; Aldosterone 18-glucuronide; Triiodothyronine glucuronide; Octanoylglucuronide; Dehydroepiandrosterone 3-glucuronide; 2-Phenylethanol glucuronide; 11-beta-Hydroxyandrosterone-3-glucuronide; 3-alpha,20-alpha-Dihydroxy-5-beta-pregnane 3-glucuronide; 15-Hydroxynorandrostene-3,17-dione glucuronide; Cholestane-3,7,12,25-tetrol-3-glucuronide; Estriol 3-sulfate 16-glucuronide; Tetrahydroaldosterone-3-glucuronide; 17-Hydroxyandrostane-3-glucuronide; 25-Hydroxyvitamin D2 25-(beta-glucuronide); (23S)-23,25-dihdroxy-24-oxovitamine D3 23-(beta-glucuronide); 6-Hydroxy-5-methoxyindole glucuronide; 5-Hydroxy-6-methoxyindole glucuronide; 11-Hydroxyprogesterone 11-glucuronide; 3-alpha-hydroxy-5-alpha-androstane-17-one 3-D-glucuronide

Gene Ontology
Function: transferase activity; transferase activity, transferring glycosyl groups; catalytic activity; transferase activity, transferring hexosyl groups
Process: metabolic process

References
PMID 14672974